MPC1-MPC2 complex
Homo sapiens, CORUM

Functions: pyruvate metabolic process; mitochondrial pyruvate transmembrane transport
Disease: The dysfunction of MPCs has been associated with various diseases, including cancer, Alzheimer’s disease, and type 2 diabetes, caused by abnormal metabolic activities. As a result, MPCs represent a potential target molecule for the development of therapeutic drugs (PMID: 32403431).
Drugs: Thiazolidinediones (TZD), a group of oral anti-diabetic drugs, act as ligands for PPARgamma (peroxisome proliferator-activated receptor-gamma) and inhibit MPC activity at clinically relevant concentrations (PMID: 32403431).
Cell line: in vitro
Purification: molecular sieving
Reference: PMID 32403431

Subunits (2):
- MPC1 (mitochondrial pyruvate carrier 1): Mitochondrial pyruvate carrier 1
- MPC2 (mitochondrial pyruvate carrier 2): Mitochondrial pyruvate carrier 2
